# KRTAP19-5
Organism: Homo sapiens
Identifier: Q3LI72
Protein name: Keratin-associated protein 19-5

Regulation collected from pathway and interaction resources:
- Binding partners, no direction known: DAZAP2 [HuRI, IntAct; PMID 25416956, 32296183]; MAGED1 [HuRI, IntAct; PMID 25416956, 32296183, 32814053]; RBPMS [HuRI, IntAct; PMID 25416956]; RHOXF2 [HuRI, IntAct; PMID 25416956, 32296183]; VAC14 [HuRI, IntAct; PMID 25416956, 32296183]

Intercellular roles and location: intracellular